MetaCyc pathway: Entner-Doudoroff pathway III (semi-phosphorylative)

12 reactions in ModelSEED biochemistry, ordered through shared intermediates.

1. rxn00459 | 2-phospho-D-glycerate hydro-lyase (phosphoenolpyruvate-forming) | 2-Phospho-D-glycerate <=> H2O + Phosphoenolpyruvate | EC 4.2.1.11; dG'0 -0.8 +/- 0.3 kcal/mol (openTECR)
2. rxn00148 | ATP:pyruvate 2-O-phosphotransferase | ATP + Pyruvate <=> ADP + Phosphoenolpyruvate + H+ | EC 2.7.1.40; dG'0 4.7 +/- 1.1 kcal/mol (openTECR)
3. rxn01106 | 2-Phospho-D-glycerate 2,3-phosphomutase | 2-Phospho-D-glycerate <=> 3-Phosphoglycerate | EC 5.4.2.1, 5.4.2.11, 5.4.2.12; dG'0 -1.4 +/- 0.2 kcal/mol (openTECR)
4. rxn01109 | beta-D-Glucose:NADP+ 1-oxoreductase | NADP + beta-D-Glucose <=> NADPH + H+ + Gluconolactone | EC 1.1.1.119, 1.1.1.47; dG'0 -0.4 +/- 0.7 kcal/mol (openTECR)
5. rxn01107 | D-Glucono-1,5-lactone lactonohydrolase | H2O + Gluconolactone => H+ + GLCN | EC 3.1.1.17; dG'0 -8.0 +/- 1.7 kcal/mol (dGPredictor)
6. rxn01121 | D-gluconate hydro-lyase (2-dehydro-3-deoxy-D-gluconate-forming) | GLCN => H2O + 2-keto-3-deoxygluconate | EC 4.2.1.140, 4.2.1.39; dG'0 -11.7 +/- 1.9 kcal/mol (dGPredictor)
7. rxn01123 | ATP:2-dehydro-3-deoxy-D-gluconate 6-phosphotransferase | ATP + 2-keto-3-deoxygluconate <=> ADP + H+ + 2-Keto-3-deoxy-6-phosphogluconate | EC 2.7.1.178, 2.7.1.45; dG'0 -3.6 +/- 1.5 kcal/mol (dGPredictor)
8. rxn03884 | 2-dehydro-3-deoxy-D-gluconate-6-phosphate D-glyceraldehyde-3-phosphate-lyase | 2-Keto-3-deoxy-6-phosphogluconate <=> Pyruvate + Glyceraldehyde3-phosphate | EC 4.1.2.-, 4.1.2.14; dG'0 3.9 +/- 0.1 kcal/mol (openTECR)
9. rxn23850 | RXN-3443.c | H2O + NAD + Glyceraldehyde3-phosphate => NADH + 2 H+ + 3-Phosphoglycerate | EC 1.2.1.3; dG'0 -11.7 +/- 1.5 kcal/mol (dGPredictor)
10. rxn04945 | D-glucose:NADP+ 1-oxidoreductase | NADP + D-Glucose <=> NADPH + H+ + Gluconolactone | EC 1.1.1.119, 1.1.1.360; dG'0 -0.4 +/- 0.7 kcal/mol (openTECR)
11. rxn44445 | unnamed reaction | H2O => GLCN | EC 4.2.1.140, 4.2.1.39; dG'0 -124.7 +/- 1.6 kcal/mol (dGPredictor)
12. rxn47178 | unnamed reaction | ADP + H+ => ATP + Pyruvate | dG'0 -293.0 +/- 1.5 kcal/mol (dGPredictor)

Classes: Entner-Duodoroff Pathways; Sugar Degradation; Carbohydrate Degradation; Generation of Precursor Metabolite and Energy; Degradation/Utilization/Assimilation